actin filament associated protein 1-like
KEGG ortholog K23782
Symbol: AFAP1L

## Functional classification
  KEGG Orthology (KO) > Brite Hierarchies > Protein families: signaling and cellular processes > Domain-containing proteins not elsewhere classified
  Domain-containing proteins not elsewhere classified > Pleckstrin homology (PH) domain-containing proteins > Other PH domain-containing proteins

## Genes in model organisms
  Homo sapiens (human): AFAP1L1, AFAP1L2
  Mus musculus (house mouse): Afap1l1, Afap1l2
  Rattus norvegicus (rat): Afap1l1, Afap1l2
  Danio rerio (zebrafish): afap1l1a, afap1l2, afap1l1b

## References
  Snyder BN et al. AFAP1L1 is a novel adaptor protein of the AFAP family that interacts with cortactin and localizes to invadosomes. Eur J Cell Biol 90:376-89 (2011) PMID:21333378
  Xu J et al. XB130, a novel adaptor protein for signal transduction. J Biol Chem 282:16401-12 (2007) PMID:17412687
